Text mining of the figure suggests these Homo sapiens genes: PPM1K, MTOR, ACLY
Text mining of the figure suggests these Mus musculus genes: Ppm1k, Mtor, Acly

Caption: A) Pathway illustrating how branched chain amino acids (BCAA) (leucine, isoleucine, and valine) are broken down, and the regulation of BCAA breakdown by BCKDH. Branched chain amino acid transaminase 1 and 2 (BCAT1/2) transfers nitrogen to α-ketoglutarate (αKG) to produce glutamine and the specified branched chain keto acid (BCKA). These keto acids are then metabolized by branched chain alpha-keto acid dehydrogenase complex (BCKDH), to produce a branched chain acyl-CoA (R-CoA) that can be further metabolized in several steps to the TCA cycle intermediates acetyl-CoA and/or succinyl-CoA (from isoleucine and valine). BCKDH is comprised of three subunits; E1, E2, and E3, and activity of this enzyme is negatively regulated by phosphorylation as shown. Phosphorylation state of BCKDH is determined by the activities of branched chain keto acid dehydrogenase kinase (BCKDK) and PPM1K-protein phosphatase, Mg2+/Mn2+ dependent IK. B) Schematic showing how BCAA breakdown is related to signaling events and anabolic pathways that can play a role in cancer. ACLY, ATP-citrate lyase; OAA, Oxaloacetate.
Paper: Emerging roles for branched chain amino acid metabolism in cancer. Sharanya Sivanand, et al. Cancer Cell. ;37(2):147-156. PMC7082774, F1
Pathway figure: Emerging roles for branched chain amino acid metabolism in cancer
